Curated chemical-gene interactions, Comparative Toxicogenomics Database
Organism: organism not stated

The compound binds to protein:
- APP (PMID 16969627)

The compound results in increased expression of mRNA:
- VEGFA (PMID 15788408)

Interactions in context:
- [AHCY protein results in increased hydrolysis of S-Adenosylhomocysteine] which results in increased chemical synthesis of the compound (PMID 23665415)
- [[BHMT protein results in increased metabolism of Betaine] co-treated with [BHMT protein results in increased metabolism of the compound]] results in increased chemical synthesis of Methionine (PMID 23665415)
- BHMT protein results in increased metabolism of the compound (PMID 23665415)
- CAT inhibits the reaction [the compound results in increased abundance of Reactive Oxygen Species] (PMID 17584638)
- CBS protein results in increased metabolism of the compound (PMID 23665415)
- [CBS protein results in increased metabolism of the compound] which results in increased chemical synthesis of Cystathionine (PMID 23665415)
- [MTHFR protein results in increased methylation of the compound] which results in increased chemical synthesis of Methionine (PMID 18234410)
- MTR protein results in increased methylation of the compound (PMID 23665415)
- [MTR protein results in increased methylation of the compound] which results in increased chemical synthesis of Methionine (PMID 23665415)

Effects on cell and tissue processes:
- the compound inhibits the reaction [Clodronic Acid results in increased apoptotic process], in Osteoclasts (PMID 8913344)
- the compound results in increased apoptotic process, in Cerebral Cortex, Neurons (PMID 14980204)
- the compound results in increased cell cycle, in Cerebral Cortex, Neurons (PMID 14980204)
- alpha-Tocopherol inhibits the reaction [the compound results in increased cell population proliferation], in Muscle, Smooth, Vascular, Cell Line (PMID 17584638)
- the compound results in increased cell population proliferation, in Muscle, Smooth, Vascular, Cell Line (PMID 17584638)
- [the compound co-treated with 3-deazaadenosine] results in decreased DNA methylation (PMID 6792274)
- the compound results in decreased DNA methylation (PMID 6792274)
- the compound results in increased response to oxidative stress, in Neurons (PMID 11461960)

Compound: Homocysteine (MeSH D006710)
